3-deoxy-D-manno-octulosonate biosynthesis in Pseudomonas putida (strain W619)

Class: Carbohydrate biosynthesis

Sub-pathway: 3-deoxy-D-manno-octulosonate from D-ribulose 5-phosphate
Step 2 of 3: 2-dehydro-3-deoxyphosphooctonate aldolase, gene kdsA (PputW619_1422), UniProt B1J5Q5, EC 2.5.1.55
  D-arabinose 5-phosphate + phosphoenolpyruvate + H2O = 3-deoxy-alpha-D-manno-2-octulosonate-8-phosphate + phosphate [RHEA:14053]
  Location: Cytoplasm
  Evidence for the pathway: by sequence model
